1,4-naphthoquinone
organism not stated, Comparative Toxicogenomics Database, MeSH C035342

Interactions in context:
- 1,4-naphthoquinone promotes the reaction [[XDH protein results in increased reduction of Nitric Oxide] which results in increased chemical synthesis of Nitrous Oxide] (PMID 19301825)
